PARP1 stabilizes AFF1 involved in transcriptional restart after DNA damage (Human)
GO-CAM causal activity model. Organism: Homo sapiens.

Activities in causal order:
1. NAD+-protein-serine ADP-ribosyltransferase activity, enabled by PARP1 [PMID 32028527]
   input: AFF1 [PMID 41062835]
   occurs in: site of DNA damage [PMID 41062835]
   part of: positive regulation of DNA-templated transcription, elongation (part of DNA damage response) [PMID 27256882]
   removes input for (-) step 2 (SIAH1 ubiquitin protein ligase activity) [PMID 41062835]
2. ubiquitin protein ligase activity, enabled by SIAH1 [PMID 19224863]
   input: AFF1 [PMID 41062835]
   part of: proteasome-mediated ubiquitin-dependent protein catabolic process [PMID 33591310]
   directly negatively regulates (-) step 3 (AFF1 transcription elongation factor activity) [PMID 41062835]
3. transcription elongation factor activity, enabled by AFF1 (part of super elongation complex) [PMID 41062835]
   occurs in: site of DNA damage [PMID 41062835]
   part of: positive regulation of DNA-templated transcription, elongation (part of DNA damage response) [PMID 41062835]

Gene products: AFF1, PARP1, SIAH1